MNXR195190: laccase

Reaction: 4 iodide (MNXM1371248) + O2 (MNXM735438) = 2 iodine atom (MNXM738395) + 2 H2O (WATER)
Not balanced or not checked.
Compounds:
- iodide (MNXM1371248; chebi:16382), I, charge -1, SMILES [I-]
- O2 (MNXM735438; chebi:15379), O2, charge 0, SMILES O=O
- iodine atom (MNXM738395; chebi:24859), I, charge 0, SMILES I
- H2O (WATER; mnx:WATER), H2O, charge 0, SMILES [H]O[H]
EC numbers: 1.10.3.2 (laccase)

The same reaction in each source database:
- SABIO-RK 15806: 4 H+ + 4 I- + O2 = 2 H2O + 2 Iodine
